ARPP19 (Homo sapiens): relations recorded in Comparative Toxicogenomics Database

ARPP19 is affected by 2,3,7,8-tetrachlorodibenzodioxine [PMID 21570461, 22574217]; Arsenic Trioxide [PMID 29266867]; Dasatinib [PMID 29266867]; FR900359 [PMID 37730182]; Resveratrol [PMID 23557933]; Zinc deficiency [PMID 18593933]; acetylsalicylic acid [PMID 15928584]; acrolein [PMID 32699268]; aflatoxin B1 [PMID 27153756]; all-trans-retinoic acid [PMID 21934132, 23724009]; alpha-pinene [PMID 32699268]; azoxystrobin [PMID 33512557]; benzo[a]pyrene diol epoxide I [PMID 20018196]; butan-1-ol [PMID 29432896]; cadmium atom [PMID 35301059]; copper(II) sulfate [PMID 19549813]; doxorubicin [PMID 29803840]; formaldehyde [PMID 23649840]; hydrogen peroxide [PMID 21179406]; iron dichloride [PMID 35984750]; ivermectin [PMID 32959892]; ozone [PMID 32699268]; paracetamol [PMID 21420995]; ribonucleotide; rotenone [PMID 28374803, 33512557].
ARPP19 is affected by tetrahydropalmatine [PMID 20109541]; valproic acid [PMID 29154799]; volatile organic compound [PMID 32699268].